MNXR117839: RXN-12991.c

Reaction: CO2 (MNXM13) + (E)-9-(methylsulfanyl)nonanal oxime (MNXM3523) + H2O (WATER) = H(+) (MNXM1) + N,N-dihydroxy-L-hexahomomethionine (MNXM736678)
Mass and charge balanced.
Compounds:
- CO2 (MNXM13; chebi:16526), CO2, charge 0, SMILES O=C=O
- (E)-9-(methylsulfanyl)nonanal oxime (MNXM3523; chebi:134685), C10H21NOS, charge 0, SMILES CSCCCCCCCC/C=N/O
- H2O (WATER; mnx:WATER), H2O, charge 0, SMILES [H]O[H]
- H(+) (MNXM1; mnx:PROTON), H, charge 1, SMILES [H+]
- N,N-dihydroxy-L-hexahomomethionine (MNXM736678; chebi:134673), C11H22NO4S, charge -1, SMILES CSCCCCCCCC[C@@H](C(=O)[O-])N(O)O
EC numbers: 1.14.13.-

The same reaction in each source database:
- MetaCyc RXN-12991: N,N-dihydroxyhexahomomethioniate + H+ = (E)-9-(methylsulfanyl)nonanal oxime + H2O + CO2
- Rhea 25698: N,N-dihydroxy-L-hexahomomethionine + H(+) = (E)-9-(methylsulfanyl)nonanal oxime + CO2 + H2O
- ModelSEED rxn23294 (RXN-12991.c): H+ + N,N-dihydroxyhexahomomethioniate = H2O + CO2 + 9-Methylthiononanaldoxime
